Glycan: (GlcA)2 (GlcN)1 (GlcNAc)1 (S)2
KEGG glycan G13037

Properties
* Mass: 894.7
* Composition: (GlcA)2 (GlcN)1 (GlcNAc)1 (S)2

Pathways
* Glycosaminoglycan degradation (map00531)
* Metabolic pathways (map01100)

Modules
* Heparan sulfate degradation (M00078)

Cross-references
* GlyTouCan: G59547ZN
* JCGGDB: JCGG-STR016153
